Signal Transduction in Fibroblasts (SBML model, repository soli/trap-spaces-as-siphons) (part 2 of 4)

Publication: PMID 18250321

This model represents a set of generic, commonly expressed receptor signaling pathways, including EGFR, G-protein-coupled receptor (alpha i, alpha q, alpha 12/13, and alpha s ligands), integrin, and stress pathways.

- PKC_primed: symbol S_95; in cytosol; initial 0; levels 0-1
- PTEN: symbol S_96; in cytosol; initial 0; levels 0-1. Phosphatase and tensin homolog Also known as: Phosphatidylinositol 3,4,5-trisphosphate 3-phosphatase and dual-specificity protein phosphatase PTEN UniProt ID: P60484
- MKPs: symbol S_97; in cytosol; initial 0; levels 0-1
- PTPPEST: symbol S_98; in cytosol; initial 0; levels 0-1
- Mek: symbol S_99; in cytosol; initial 0; levels 0-1. mitogen-activated protein kinase kinase 1 MAP2K5: UniProt Accession ID: Q13163 MAP2K6: UniProt Accession ID: P52564 MAP2K3: UniProt Accession ID: P467
- ASK1: symbol S_100; in cytosol; initial 0; levels 0-1. Uniprot ID: Q99683
- EGFR: symbol S_101; in cytosol; initial 0; levels 0-1. EGFR_PM is ON when EGF AND (PKC is OFF), unless ({EGF AND Cbl} are ON} AND PKC is OFF). Independently of that, EGFR_PM can also be ON if (PKC AND Ca) are ON AND (alpha-q_R OR alpha-i_R OR alpha-12_13_R) are ON. PTP1b is a negative regulator, but because it is more involved in the recycling endosome (not included in our network), it will fall out of logic {[30], [3], Bourdeau}.\n\n==[[EGFR_PM]]==\n=
- Fak: symbol S_102; in cytosol; initial 0; levels 0-1. Protein tyrosine kinase 2 [Homo sapiens (human)]
- PIP3_345: symbol S_103; in cytosol; initial 0; levels 0-1. Phosphatidylinositol (3,4,5)-triphosphate.
- Csk: symbol S_104; in cytosol; initial 0; levels 0-1. C-terminal Src kinase Csk regulation has been reviewed in [18] Uniprot ID: P41240
- Palpha_1213R: symbol S_105; in cytosol; initial 0; levels 0-1
- RasGRF_GRP: symbol S_106; in cytosol; initial 0; levels 0-1
- MKK3: symbol S_107; in cytosol; initial 0; levels 0-1. Mitogen-activated protein kinase kinase 3 [Homo sapiens(human)]
- Trafs: symbol S_109; in cytosol; initial 0; levels 0-1
- PKA: symbol S_110; in cytosol; initial 0; levels 0-1
- PDE4: symbol S_111; in cytosol; initial 0; levels 0-1
- PIP2_45: symbol S_112; in cytosol; initial 0; levels 0-1. Phosphatidylinositol-4,5-biphosphate.
- DGK: symbol S_113; in cytosol; initial 0; levels 0-1. There are several different individual diacylglycerol kinases. Diacylglycerol kinase alpha, UniProt ID: P23743 Diacylglycero
- p90RSK: symbol S_114; in cytosol; initial 0; levels 0-1. Ribosomal protein S6 kinase, 90kDa polypeptide 1 Uniprot ID: Q9UK32
- NIK: symbol S_115; in cytosol; initial 0; levels 0-1. Mitogen-activated protein kinase kinase kinase 14 [Homo sapiens (human)]
- B_Parvin: symbol S_116; in cytosol; initial 0; levels 0-1. Beta Parvin
- PI5K: symbol S_117; in cytosol; initial 0; levels 0-1. Phosphatidylinositol 4-phosphate 5-kinase.
- PA: symbol S_118; in cytosol; initial 0; levels 0-1. Phosphatidic acid PubChem ID:
- MLCP: symbol S_119; in cytosol; initial 0; levels 0-1
- RhoGDI: symbol S_120; in cytosol; initial 0; levels 0-1
- Nck: symbol S_121; in cytosol; initial 0; levels 0-1. NCK adaptor protein 1 UniProt ID: P16333
- Pix_Cool: symbol S_122; in cytosol; initial 0; levels 0-1. Cool/Pix proteins
- MKK6: symbol S_123; in cytosol; initial 0; levels 0-1. Mitogen-activated protein kinase kinase 6 UniProt ID: P52564
- PLC_g: symbol S_124; in cytosol; initial 0; levels 0-1. Phospholipase C, gamma 1 (PLCG1) UniProt Accession ID: P19174 Gene Name: PLCG1 NCBI Gene ID: 5535
- Raf_DeP: symbol S_125; in cytosol; initial 0; levels 0-1
- Gas: symbol S_126; in cytosol; initial 0; levels 0-1
- alpha_1213R: symbol S_127; in cytosol; initial 0; levels 0-1
- Raf_Loc: symbol S_128; in cytosol; initial 0; levels 0-1
- Cas: symbol S_129; in cytosol; initial 0; levels 0-1. Uniprot ID: P56945
- PDK1: symbol S_130; in cytosol; initial 0; levels 0-1. 3-phosphoinositide-dependent protein kinase 1 Uniprot ID: Q15118 Gene Name: PDPK1
- alpha_sR: symbol S_132; in cytosol; initial 0; levels 0-1
- MKK7: symbol S_133; in cytosol; initial 0; levels 0-1. Mitogen-activated protein kinase kinase 7 UniProt ID: O14733
- Gbg_i: symbol S_134; in cytosol; initial 0; levels 0-1
- Myosin: symbol S_136; in cytosol; initial 0; levels 0-1
- Tab_12: symbol S_137; in cytosol; initial 0; levels 0-1
- Sos: symbol S_138; in cytosol; initial 0; levels 0-1. Son of sevenless homolog 1 (Drosophila) [Homo sapiens (human)] Uniprot ID: Q07889
- Arp_23: symbol S_139; in cytosol; initial 0; levels 0-1. Uniprot ID: P61160

Logical rules
- PLC_B: level 1 if S_71 = 1 or S_134 = 1 and S_1 = 1 and not (S_110 = 1 and not (S_71 = 1)); otherwise 0
   inputs: PLC_B (activates), Gbg_i (activates), Gaq (dual effect), PKA (inhibits)
   Gaq turns on PLC_B [14, 5, 2, 7, 3, 9], and after PLC_B opens up (from the Gaq stimulation), Gbg_i can also activate it [9, 8]. Gbg_i cannot activate on it's own [12, 14, 13, 10]. Thus, if PLC_B is ON AND Gbg_i is ON, PLC_B will stay ON [10, 13]. PKA is negative [12, 1], but only if Gaq is off. So PKA is dominant to Gbg_i [13], but not Gaq [13].
- Mekk1: level 1 if S_115 = 1 and (S_46 = 1 or S_81 = 1) or S_50 = 1 and (S_46 = 1 or S_81 = 1) or S_10 = 1 or S_93 = 1 or S_109 = 1 or S_81 = 1 and S_46 = 1 or S_27 = 1 or S_26 = 1; otherwise 0
   inputs: Trafs (activates), Rac (activates), NIK (activates), Ras (activates), Cdc42 (activates), Rho (activates), Grb2 (activates), GCK (activates), Shc (activates)
   NIK [15, 9, 20, 17, 11, 16, 19], Rho [1], Rac [9, 1, 13, 10, 19], Cdc42 [9, 1, 13], Ras [9, 19, 8], Gck [17, 9, 19, 7], Trafs [9, 7, 2, 14, 19]), and Grb2 AND Shc [9, 3] can all activate Mekk1. They are all in an OR. Other interactions are either not clear in their effects (e.g., Fak [18]) or are accounted for elsewhere (e.g., RhoGEF [5]) and are not included as inputs.
- Ca: level 1 if S_70 = 1 and not (S_14 = 1); otherwise 0
   inputs: IP3R1 (activates), ExtPump (inhibits)
   Ca is turned ON when IP3R is ON [12, 14, 2, 7, 1, 5, 8, 3, 4, 9, 13, 10, 6]. Ca is turned OFF by external calcium pump (ExtPmp; [11]). We will make negative regulation by the pump dominant.
- GRK: level 1 if S_134 = 1 and S_112 = 1 and not (S_62 = 1 or S_36 = 1) or S_32 = 1 and S_112 = 1 and not (S_62 = 1 or S_36 = 1) or S_38 = 1 and S_112 = 1 and not (S_62 = 1 or S_36 = 1) or S_51 = 1 and S_112 = 1 and not (S_62 = 1 or S_36 = 1) or S_47 = 1 and S_25 = 1 and not (S_62 = 1 or S_36 = 1); otherwise 0
   inputs: Erk (inhibits), Gbg_1213 (activates), Src (activates), Gbg_q (activates), B_Arrestin (activates), Gbg_i (activates), PIP2_45 (activates), Gbg_s (activates), RKIP (inhibits)
   We are modeling GRK mostly after GRK2. Erk negatively regulates GRK {[8]}. It will be made dominant. RKIP is also a negative regulator to inhibit GRK2 {[7, 4]} {Gbg_s OR Gbg_i OR Gbg_q OR Gbg_12_13} AND PIP2_45 positively regulate GRK {[2, 3]} B_Arrestin AND Src are positive regulators {[8, 9]}. PKC only enhances, so it is included as an input, but it drops out of the logic {[3]}.
- Raf_Rest: level 1 if S_6 = 1 and not (S_125 = 1) or S_125 = 1 and not (S_83 = 1) and not (S_6 = 1) or not (S_83 = 1 or S_125 = 1 or S_6 = 1); otherwise 0
   inputs: Raf (inhibits), Raf_DeP (dual effect), Raf_Rest (dual effect)
   DEFAULT CONTENT
- Mekk3: level 1 if S_27 = 1 and not (S_58 = 1) or S_11 = 1 and not (S_58 = 1) or S_109 = 1 and not (S_58 = 1); otherwise 0
   inputs: Trafs (activates), Rac (activates), IL1_TNFR (activates), Gab1 (inhibits)
   Gab1 is a negative regulator of Mekk3 [8, 6]. We will make it dominant. TNFR [8, 2, 4], Trafs [8, 7, 3], and Rac [8, 1] can all activate Mekk3 independently, so they are all in an OR.
- Gai: level 1 if S_110 = 1 and not (S_134 = 1) and not (S_132 = 1) and S_54 = 1 and not (S_8 = 1) or S_23 = 1 and not (S_8 = 1) and not (S_134 = 1) or S_134 = 1 and not (S_67 = 1) and S_8 = 1; otherwise 0
   inputs: RGS (inhibits), Gai (dual effect), alpha_sL (activates), alpha_sR (inhibits), Gbg_i (dual effect), PKA (activates), alpha_iR (activates)
   The main activator of Gai is the GPCR alpha-i_R {[17, 1, 3, 12, 11]}, but alpha-s_R can also stimulate [5, 1, 11]. Gbg_is a GDI for Gai, which keeps Gai OFF when it is OFF {[7, 9, 8, 12]}. PKA is a positive regulator {[5, 1, 13, 15]}. Gai is activated by alpha-i_R when Gai is OFF AND Gbg_is OFF {[1, 7, 9, 8, 5, 1, 11]}. Alternatively, Gai is activated when Gai is OFF AND Gbg_g is OFF AND alpha-s_R is OFF AND PKA is ON and alpha-s_lig are ON {[5, 1, 11, 13, 15]}. RGS is a negative regulator {[10, 6, 2, 14, 18, 12]}. Also, Gai is deactivated by RGS when Gai is GTP-bound (i.e., ON) {[10, 6, 2, 4,
- Crk: level 1 if S_129 = 1 and (S_25 = 1 or S_102 = 1) and not (S_98 = 1); otherwise 0
   inputs: Cas (activates), Src (activates), PTPPEST (inhibits), Fak (activates)
   The main activator of Crk is Cas [16, 10, 9, 3, 12, 13, 8, 5, 6, 14]. It appears that Fak OR Src phosphorylation of paxillin is necessary to localize Crk for subsequent signaling through DOCK180 [, 14, 17], so they are necessary for Crk activation. PTPPEST can block Cas/Crk/DOCK180 signaling by dephosphorylating paxillin [], so PTPPEST will be a negative (dominant) regulator of Crk.
- GCK: level 1 if S_109 = 1; otherwise 0
   inputs: Trafs (activates)
   GCK is activated by Trafs {[4], Lewis, [3], Lee}.
- IL1_TNFR: level 1 if S_63 = 1; otherwise 0
   inputs: IL1_TNF (activates)
   IL-1_TNFR is stimulated by IL1_TNF.
- Tiam: level 1 if S_15 = 1 and (S_103 = 1 or S_44 = 1) and (S_48 = 1 or S_93 = 1 or S_112 = 1) or S_87 = 1 and (S_48 = 1 or S_93 = 1 or S_112 = 1) and (S_103 = 1 or S_44 = 1) or S_25 = 1 and (S_48 = 1 or S_93 = 1 or S_112 = 1) and (S_103 = 1 or S_44 = 1); otherwise 0
   inputs: Rap1 (activates), Ras (activates), Src (activates), CaMK (activates), PIP3_345 (activates), PIP2_45 (activates), PIP2_34 (activates), PKC (activates)
   Ras [2, 16, 14, 11] OR Rap1b [5, 8] OR PIP2_45 [6, 7] are positive regulators of Tiam, but are not sufficient. They are likely responsible for localizing Tiam to the membrane, so they are necessary but not sufficient and in an OR relation. Once at the membrane, PH binding of PI3K products is necessary but not sufficient for Tiam activation [13, 16, 15, 1, 4, 6, 14]. Therefore PIP2_34 OR PIP3_345 are necessary but not sufficient. Finally, phosphorylation by either CamK [14, 12, 6, 7] OR Src [14, 12] OR PKC [14, 12] is necessary to turn on the GEF activity.
- CaMK: level 1 if S_31 = 1 and S_92 = 1; otherwise 0
   inputs: CaMKK (activates), CaM (activates), PP2A (inhibits)
   CamKK and CaM are activatiors of CaMK [2, 5, 4, 8], in an AND relationship [5]. PP2A is a negative regulator [7, 1, 6, 3, 4], but is not dominant to the stimulators above [5].
- Integrins: level 1 if S_65 = 1 and S_108 = 1 and not (S_16 = 1) and not (S_34 = 1) or S_16 = 1 and not (S_25 = 1) and not (S_34 = 1) or S_25 = 1 and not (S_108 = 1) and not (S_16 = 1) and not (S_94 = 1) and not (S_65 = 1) and not (S_34 = 1) or S_94 = 1 and not (S_16 = 1) and S_108 = 1 and S_65 = 1 and S_34 = 1; otherwise 0
   inputs: ECM (dual effect), Src (dual effect), Integrins (dual effect), PP2A (dual effect), Talin (dual effect), ILK (dual effect)
   Talin is required for (inside-out) activation of Integrins [42, 7, 31, 8, 17, 45, 20, 25, 28]. ECM is required for (outside-in) activation [16, 30, 29, 19, 10, 4, 43, 14, 6, 21, 40]. When Talin AND ECM are ON, Integrins are activated and clustered. That will define Integrins as ON for the model. Src deactivates Integrins by direct phosphorylation of Integrins that displaces Talin [34, 31, 46, 19, 44, 22, 24]. Src deactivation is dominant to Talin activation, but only when Integrins are ON [17]. ILK also phosphorylates Integrins [36, 12] and it is likely that that phosphorylation negatively reg
- p115RhoGEF: level 1 if S_20 = 1 and S_103 = 1; otherwise 0
   inputs: PIP3_345 (activates), Ga_1213 (activates)
   DEFAULT CONTENT
- MLK3: level 1 if S_26 = 1 or S_27 = 1 or S_11 = 1; otherwise 0
   inputs: Rac (activates), Cdc42 (activates), IL1_TNFR (activates)
   MLK3 is activated by Rac and Cdc42 [5, 4, 3, 2] or the IL1-TNFR [6].
- RalGDS: level 1 if S_132 = 1 and S_47 = 1 and not (S_93 = 1 and S_130 = 1 and S_103 = 1 or S_87 = 1) or S_127 = 1 and S_47 = 1 and not (S_93 = 1 and S_130 = 1 and S_103 = 1 or S_87 = 1) or S_23 = 1 and S_47 = 1 and not (S_93 = 1 and S_130 = 1 and S_103 = 1 or S_87 = 1) or S_21 = 1 and S_47 = 1 and not (S_93 = 1 and S_130 = 1 and S_103 = 1 or S_87 = 1); otherwise 0
   inputs: PDK1 (activates), Ras (inhibits), alpha_sR (activates), PIP3_345 (activates), alpha_qR (activates), B_Arrestin (activates), alpha_1213R (activates), PKC (inhibits), alpha_iR (activates)
   Ras is a positive regulator of RalGDS, probably by attracting it to the membrane [20, 4, 14, 9, 12, 16, 11, 13, 17, 18, 1, 15, 2, 6, 10]. Once at the membrane, interaction with PDK1 releases an auto-inhibition [2]. While there is some data indicating that Ras is sufficient for RalGDS activation, that may be an artifact due to overexpression [2], so we will have Ras and PDK1 in an AND. PIP3_345 will be an input for RalGDS to indicate that the PDK1 interaction happens at the membrane (see information for PDK1). Phosphorylation by PKC is a suppressor of RalGDS [2], and it will be made dominant. A
- Ga_1213: level 1 if S_20 = 1 and not (S_17 = 1) and S_38 = 1 or S_127 = 1 and not (S_38 = 1) and not (S_20 = 1); otherwise 0
   inputs: p115RhoGEF (inhibits), Gbg_1213 (dual effect), alpha_1213R (activates), Ga_1213 (dual effect)
   DEFAULT CONTENT
- alpha_qR: level 1 if S_135 = 1 and not (S_47 = 1 and (not (S_135 = 1) and not (S_21 = 1) and not (S_72 = 1) or S_72 = 1)) or S_21 = 1 and not (S_47 = 1 and (not (S_135 = 1) and not (S_21 = 1) and not (S_72 = 1) or S_72 = 1)) or S_72 = 1 and not (S_47 = 1) and not (S_47 = 1 and (not (S_135 = 1) and not (S_21 = 1) and not (S_72 = 1) or S_72 = 1)); otherwise 0
   inputs: alpha_qL (dual effect), alpha_qR (dual effect), B_Arrestin (inhibits), Palpha_iR (dual effect)
   alpha-q_R is stimulated by its ligand alpha-q_lig. GRK phosphorylates alpha-q_R, but this has no effect on its own [10, 6, 4, 9, 8]. When GRK does phosphorylate alpha-q_R, B_Arrestin has to be ON to turn alpha-q_R OFF [5, 1]. GRK only phosphorylates alpha-q_R when alpha-q_R is ON [6], so alpha-q_R will be an input to itself. The external inputs will not be dominant to the negative regulators (otherwise the negative regulators really have no effect). Note, our GPCRs are separated into two nodes so that more realistic and precise simulation can be conducted. Since the phosphorylation of GPCRs an
- AC: level 1 if S_16 = 1 and S_108 = 1 and S_126 = 1 and S_134 = 1; otherwise 0
   inputs: ECM (activates), Gas (activates), Integrins (activates), Gbg_i (activates)
   AC in the model is based on AC 4 and AC 7 because of their wide-spread distribution. Gas stimulates AC [18, 7, 3, 20, 12, 5, 13], Gai does not inhibit AC 4 or 7 [13, 16] so it is not included as an input. Gbg_i stimulates AC 4 and 7 [13, 19], but only in conjunction with GTP-bound Gas [19, 12, 8]. We are defining AC as ON at the activity level achieved when both Gas and Gbg are ON, so they are in an AND. PKC can stimulate AC 4 or 7, but it does not appear to be necessary for AC 4 or 7 activation [13, 16] so it is included as an input but it drops out of the logic. Moreover, cAMP/PKA pathway is
- alpha_iR: level 1 if S_23 = 1 and not (S_47 = 1 and (not (S_4 = 1) and not (S_72 = 1) and not (S_23 = 1) or S_72 = 1)) or S_72 = 1 and not (S_47 = 1) and not (S_47 = 1 and (not (S_4 = 1) and not (S_72 = 1) and not (S_23 = 1) or S_72 = 1)) or S_4 = 1 and not (S_47 = 1 and (not (S_4 = 1) and not (S_72 = 1) and not (S_23 = 1) or S_72 = 1)); otherwise 0
   inputs: alpha_iL (dual effect), B_Arrestin (inhibits), Palpha_iR (dual effect), alpha_iR (dual effect)
   alpha-i_R is stimulated by its ligand alpha-i_lig. GRK phosphorylates alpha-i_R, but this has no effect on its own [10, 6, 4, 9, 8]. When GRK does phosphorylate alpha-i_R, B_Arrestin has to be ON to turn alpha-i_R OFF [5, 1]. GRK only phosphorylates alpha-i_R when alpha-i_R is ON [6], so alpha-i_R will be an input to itself. The external inputs will not be dominant to the negative regulators (otherwise the negative regulators really have no effect). Note, our GPCRs are separated into two nodes so that more realistic and precise simulation can be conducted. Since the phosphorylation of GPCRs an
- PLA2: level 1 if S_15 = 1 and S_3 = 1 or S_112 = 1 and S_103 = 1 and S_62 = 1 or S_103 = 1 and S_15 = 1 and S_112 = 1 or S_62 = 1 and S_3 = 1; otherwise 0
   inputs: Erk (activates), CaMK (activates), Ca (activates), PIP3_345 (activates), PIP2_45 (activates)
   PLA2 is defined as ON when it is localized and activated. Ca OR (PIP2_45 AND PIP3_345) is required to localize PLA2 to the membrane [6, 9, 8]. Following its localization, PLA2 is activated by its phosphorylation by either Erk or CaMK. [8, 3, 7, 4, 1, 6, 5]
- Src: level 1 if S_8 = 1 and S_47 = 1 and not (S_104 = 1 and S_25 = 1) or S_101 = 1 and not (S_104 = 1 and S_25 = 1) or S_132 = 1 and S_47 = 1 and not (S_104 = 1 and S_25 = 1) or S_129 = 1 and S_64 = 1 and not (S_104 = 1 and S_25 = 1) or S_102 = 1 and S_64 = 1 and not (S_104 = 1 and S_25 = 1) or S_88 = 1 and not (S_104 = 1 and S_25 = 1) or S_126 = 1 and S_47 = 1 and not (S_104 = 1 and S_25 = 1); otherwise 0
   inputs: EGFR (activates), Gai (activates), Cas (activates), Gas (activates), alpha_sR (activates), Src (activates), PTPa (activates), Csk (inhibits), B_Arrestin (activates), Fak (activates), PTP1b (activates)
   PTPa is a Src activator when Src is phosphorylated on Tyr527 (i.e. OFF)[15, 50, 60, 1, 23, 45]. Cas [19, 40, 25] and PTP1b [53, 1, 16, 60] and Fak [17, 38, 47, 43, 15, 13, 36, 9, 19, 23, 32, 29, 42, 11, 4, 31] are positive regulators. The activation logic is following: (PTP1b AND Cas) OR (Fak AND PTP1b) [31, 16]. Another way to activate Src is through B_Arrestin [22, 17, 3, 10, 59] AND (alpha-s_R [30, 55, 38, 59] OR Gai [44, 49, 31, 14, 59] OR Gas [31, 49, 19, 59]. Csk is a negative regulator which inactivates Src when Src is ON [6, 48, 31, 43, 7, 21, 19, 14, 27, 38, 12, 28, 58, 15, 56, 29, 59
- Cdc42: level 1 if S_122 = 1 and not (S_27 = 1) and not (S_26 = 1) and S_49 = 1 and S_134 = 1 and not (S_120 = 1 and S_25 = 1) or S_26 = 1 and not (S_120 = 1) and S_122 = 1 and not (S_120 = 1 and S_25 = 1); otherwise 0
   inputs: Rac (inhibits), Cdc42 (dual effect), RhoGDI (inhibits), Src (activates), PAK (activates), Graf (activates), Gbg_i (activates), Pix_Cool (dual effect), RalBP1 (activates), p190RhoGAP (activates)
   RhoGDI is a dominant negative regulator of Cdc42 [32, 35, 33, 1, 7]. This is true whether Cdc42 is ON or OFF [9]. Src enhances RhoGDI's negative influence [17] and therefore will be required for RhoGDI to have any effect. RalBP1 [21, 15, 26, 22], p190RhoGap [30, 25], and Graf [3] are GAP's and therfore negative regulators. When Cdc42 is ON, they turn it OFF, unless Pix_Cool is ON to keep Cdc42 ON [24]. Pix_Cool is a GEF and therefore a positive regulator [27, 7, 24]. In order to regulate Cdc42, Pak and Gbg_i must be ON [24] and Rac AND Cdc42 must be OFF because when they are ON, the block the
- Rac: level 1 if S_106 = 1 and S_108 = 1 and S_16 = 1 and not (S_52 = 1 and S_27 = 1 or S_76 = 1 and S_27 = 1 or S_120 = 1 and not (S_49 = 1)) or S_12 = 1 and S_108 = 1 and S_16 = 1 and not (S_52 = 1 and S_27 = 1 or S_76 = 1 and S_27 = 1 or S_120 = 1 and not (S_49 = 1)) or S_73 = 1 and S_108 = 1 and S_16 = 1 and not (S_52 = 1 and S_27 = 1 or S_76 = 1 and S_27 = 1 or S_120 = 1 and not (S_49 = 1)) or S_122 = 1 and (S_49 = 1 and S_134 = 1 and not (S_27 = 1) and not (S_26 = 1) and S_108 = 1 and S_16 = 1 or not (S_134 = 1) and S_26 = 1 and not (S_27 = 1) and S_108 = 1 and S_16 = 1 or not (S_49 = 1) and not (S_73 = 1) and not (S_106 = 1) and not (S_12 = 1) and S_108 = 1 and S_16 = 1 and S_26 = 1 and not (S_120 = 1) and not (S_27 = 1)) and not (S_120 = 1 and not (S_49 = 1)); otherwise 0
   inputs: Akt (inhibits), PAK (dual effect), Integrins (activates), Gbg_i (dual effect), Pix_Cool (activates), RalBP1 (inhibits), p190RhoGAP (inhibits), Rac (dual effect), DOCK180 (dual effect), ECM (activates), Cdc42 (dual effect), RhoGDI (inhibits), RasGRF_GRP (dual effect), Tiam (dual effect)
   Rac is defined ON when it is localized at the plasma membrane and GTP loaded. Akt is a negative regulator of Rac [15, 74, 43] and, based on other aspects of the network, will be made dominant when Rac is ON. RalBP1 [23, 52, 63] and p190RhoGAP [69, 61] are GAPs and negative regulators for Rac. RhoGDI is also a negative regulator of Rac [71, 37, 72, 1, 22, 45] because it sequesters GDP/GTP bound Rac. Cell attachment to ECM required for Rac to be localized at the plasma membrane, therefore, ECM AND Integrins a necessary for Rac activation [57]. PAK [67] OR Integrins AND ECM [64] are able to break